Smad complexes can cooperate with transcription pathways in the control of gene expression in epithelial-mesenchymal transition
Signaling pathway cooperation in TGF-β-induced epithelial-mesenchymal transition. Rik Derynck, et al. Curr Opin Cell Biol. ;31:56-66. PMC4657734, F2

Smad complexes can cooperate with transcription pathways in the control of gene expression in epithelial-mesenchymal transition. The Notch, Hedgehog, Wnt and Hippo signaling pathways direct transcriptional activation or repression of target genes by their respective effectors. TGF-β/BMP-activated Smad complexes control target gene transcription in cooperation with an extensive array of DNA binding transcription factors and coactivators and corepressors. This versatility enables the Smad complexes to associate and functionally cooperate with transcription effectors of Notch, Hedgehog, Wnt and Hippo signaling, and, thus, to coordinately control gene reprogramming in EMT. The genes encoding EMT transcription factors are known to be directly activated by TGF-β-activated Smad complexes and may represent examples of such coordinate control. In addition to the pathways shown and discussed, Smads can also coordinately control gene expression with IκB/NFκB, STAT transcription factors and an array of other transcription factors that are respond to signaling pathways.

Candidate Homo sapiens genes, from OCR of the figure and alias matching: SHH, SMO, GSK3B, SMAD2, SMAD3, GLI1, LAT, SMAD4, CTNNB1, RBPJ, ZEB2, ZEB1, FOXC2, FOXA1, FOXA2
